uzansertib
Type: synthetic organic

Targets:
Pim-1 proto-oncogene, serine/threonine kinase [PIM1] (inhibitor, inhibition; pIC50 9.6; human; PMID 29927999)
Pim-2 proto-oncogene, serine/threonine kinase [PIM2] (inhibitor, inhibition; pIC50 7.5; human; PMID 29927999)
Pim-3 proto-oncogene, serine/threonine kinase [PIM3] (inhibitor, inhibition; pIC50 9.9; human; PMID 29927999)